Organism: Human alphaherpesvirus 1 strain 17
EC: 2.7.11.1
Specific function: Multifunctional serine/threonine kinase that plays a role in several processes including egress of virus particles from the nucleus, modulation of the actin cytoskeleton and inhibition of apoptosis. Phosphorylates UL31 and UL34, two critical regulators of capsid budding from nucleus to endoplasmic reticulum, thereby facilitating virion egress. Modulates and redistributes host components of the nuclear envelope, including LMNA, emerin/EMD and the nuclear matrix protein MATR3. Phosphorylates envelope glycoprotein B (gB), probably to direct it to the cell surface. Promotes virus intracellular spread by restructuring host cell cytoskeleton. Blocks host apoptosis to extend cell survival and allow efficient viral replication. Promotes viral gene expression by phosphorylating host HDAC2 to reduce viral genome silencing.
Domains: Pkinase (PF00069)

## Associated metabolites
Emerin

## Gene Ontology
Biological process: modulation by virus of host chromatin organization; modulation by virus of host apoptotic process
Cellular component: viral tegument; host cell cytoplasm; host cell nucleus
Molecular function: protein threonine kinase activity; protein serine kinase activity; ATP binding

## References
PMID 2855680, PMID 20962082, PMID 2984429, PMID 1656069, PMID 9223283, PMID 16415024, PMID 17652388, PMID 18417577, PMID 19279109, PMID 19297494, PMID 19846518, PMID 20660201

Protein: Serine/threonine-protein kinase US3 (gene US3, UniProt P04413, HMDBP13408)